tumor necrosis factor receptor superfamily member 10A/B
KEGG ortholog K04722
Symbol: TNFRSF10A_B, TRAILR1_2, DR4_5, CD261_2

Pathways
* Cytokine-cytokine receptor interaction (map04060)
* Viral protein interaction with cytokine and cytokine receptor (map04061)
* p53 signaling pathway (map04115)
* Integrated stress response (ISR) signaling pathway (map04156)
* Apoptosis (map04210)
* Necroptosis (map04217)
* Natural killer cell mediated cytotoxicity (map04650)
* Pathogenic Escherichia coli infection (map05130)
* Salmonella infection (map05132)
* Influenza A (map05164)
* Lipid and atherosclerosis (map05417)

Diseases
* Head and neck squamous cell carcinoma (H02610)

Functional classification
* KEGG Orthology (KO) > Brite Hierarchies > Protein families: signaling and cellular processes > Cytokine receptors
* KEGG Orthology (KO) > Brite Hierarchies > Protein families: signaling and cellular processes > CD molecules
* Cytokine receptors > Tumor necrosis factor receptors > TNF receptor superfamily
* CD molecules > Proteins

Genes in model organisms
* Homo sapiens (human): TNFRSF10D, TNFRSF10C, TNFRSF10B, TNFRSF10A
* Mus musculus (house mouse): Tnfrsf10b
* Danio rerio (zebrafish): hdr

Cross-references
* GO: 0005031 0045569

References
* Screaton GR et al. TRICK2, a new alternatively spliced receptor that transduces the cytotoxic signal from TRAIL. Curr Biol 7:693-6 (1997) PMID:9285725
* Pan G et al. The receptor for the cytotoxic ligand TRAIL. Science 276:111-3 (1997) PMID:9082980
